Organism: Homo sapiens
Source: UniProt keyword, keyword

Members (225):
- ABI1, ABI2, ABI3, ABL1, ABL2, AHI1, AMPH, ARHGAP10, ARHGAP12, ARHGAP26, ARHGAP27, ARHGAP32, ARHGAP33, ARHGAP4, ARHGAP42, ARHGAP9, ARHGEF16, ARHGEF19, ARHGEF26, ARHGEF37, ARHGEF38, ARHGEF4, ARHGEF5, ARHGEF6, ARHGEF7, ARHGEF9, ASAP1, ASAP2, BAIAP2, BAIAP2L1, BAIAP2L2, BCAR1, BIN1, BLK, BTK, CACNB1, CACNB2, CACNB3, CACNB4, CASK, CASKIN1, CASKIN2, CASS4, CD2AP, CRK, CRKL, CSK, CTTN, DBNL, DLG1
- DLG2, DLG3, DLG4, DLG5, DNMBP, DOCK1, DOCK2, DOCK3, DOCK4, DOCK5, DSP, DST, EFS, EPS8, EPS8L1, EPS8L2, EPS8L3, EVPL, FCHSD1, FCHSD2, FGR, FNBP1, FNBP1L, FRK, FUT8, FYB1, FYB2, FYN, GAS7, GRAP, GRAP2, GRAPL, GRB2, HCK, HCLS1, ITK, ITSN1, ITSN2, KALRN, LASP1, LCK, LYN, MACC1, MACF1, MAP3K10, MAP3K11, MAP3K21, MAP3K9, MAPK8IP1, MAPK8IP2
- MATK, MCF2L, MIA, MIA2, MIA3, MPP1, MPP2, MPP3, MPP4, MPP7, MYO15A, MYO15B, MYO1E, MYO1F, MYO7A, MYO7B, NCF1, NCF1B, NCF1C, NCF2, NCF4, NCK1, NCK2, NCKIPSD, NEB, NEBL, NEDD9, NGEF, NOSTRIN, NOXA1, NOXO1, NPHP1, OBSCN, OSTF1, OTOR, PACSIN1, PACSIN2, PACSIN3, PALS1, PALS2, PEX13, PIK3R1, PIK3R2, PLCG1, PLCG2, PLEC, PPL, PPP1R13B, PPP1R13L, PRAM1
- PRMT2, PSTPIP1, PTK6, RASA1, RIMBP2, RIMBP3, RIMBP3B, RIMBP3C, RUSC1, RUSC2, SAMSN1, SASH1, SASH3, SGSM3, SH3BP4, SH3D19, SH3D21, SH3GL1, SH3GL2, SH3GL3, SH3GLB1, SH3GLB2, SH3KBP1, SH3PXD2A, SH3PXD2B, SH3RF1, SH3RF2, SH3RF3, SH3TC1, SH3TC2, SH3YL1, SHANK1, SHANK2, SHANK3, SKAP1, SKAP2, SLA, SLA2, SNX18, SNX33, SNX9, SORBS1, SORBS2, SORBS3, SPATA13, SPTA1, SPTAN1, SRC, SRGAP1, SRGAP2
- SRGAP3, SRMS, STAC, STAC2, STAC3, STAM, STAM2, TEC, TJP1, TJP2, TJP3, TNK1, TNK2, TP53BP2, TRIO, TRIP10, TSPOAP1, TXK, UBASH3A, UBASH3B, VAV1, VAV2, VAV3, YES1, ZDHHC6

Category: SH3 domain